One subsystem of Curated model of A. baumannii AB5075 (BioModels MODEL2406250009), a genome-scale metabolic model of Acinetobacter baumannii AB5075: 8 reactions and 4 genes.
The model assigns no subsystems; reactions are grouped by the KEGG pathway of their KEGG reaction, so a group may be only a fragment of its pathway.

1. Galactarate dehydratase, EC 4.2.1.42
   D-Galactarate -> 5-Dehydro-4-deoxy-D-glucarate + H2O  (cytosol)
   Genes: ABUW_2791

2. 5-dehydro-4-deoxyglucarate aldolase, EC 4.1.2.20
   5-Dehydro-4-deoxy-D-glucarate -> 2-Hydroxy-3-oxopropanoate + Pyruvate  (cytosol)

3. Galactarate dehydratase, EC 4.2.1.42
   D Galactarate -> H2O + 5 Dehydro 4 deoxy D glucarate  (cytosol)
   Genes: ABUW_2791

4. 5 dehydro 4 deoxyglucarate aldolase, EC 4.1.2.20
   5 Dehydro 4 deoxy D glucarate -> Pyruvate + 2 Hydroxy 3 oxopropanoate  (cytosol)

5. Glucarate dehydratase, EC 4.2.1.40
   D-Glucarate -> 5-Dehydro-4-deoxy-D-glucarate + H2O  (cytosol)
   Genes: ABUW_2789

6. Glucarate dehydratase, EC 4.2.1.40
   D-Glucarate -> H2O + 5 Dehydro 4 deoxy D glucarate  (cytosol)
   Genes: ABUW_2789

7. L-ribulose-phosphate 4-epimerase, EC 5.1.3.4
   L-Ribulose 5-phosphate <-> D-Xylulose 5-phosphate  (cytosol)
   Genes: ABUW_3681

8. UDPglucose 6-dehydrogenase, EC 1.1.1.22
   H2O + 2 NAD+ + UDPglucose -> 3 H+ + 2 NADH + UDP-D-glucuronate  (cytosol)
   Genes: ABUW_3818

Genes: ABUW_2791, ABUW_2789, ABUW_3681, ABUW_3818

Subsystem: Ascorbate and aldarate metabolism